Organism: Homo sapiens
Assembly: Heterodimer

Components:
S-adenosyl-L-methionine zwitterion (CHEBI:59789), 1 copy
RNMT (mRNA cap guanine-N(7) methyltransferase, UniProt O43148), 1 copy
RAMAC (RNA guanine-N7 methyltransferase activating subunit, UniProt Q9BTL3), 1 copy

EC: 2.1.1.56
Rhea reactions: RHEA:67008
PDB structures: 5E8J
Evidence: physical interaction evidence used in manual assertion (ECO:0000353); intact:EBI-20936444
References: PMID 30252202, PMID 27422871

Complex: mRNA cap guanine-N7 methyltransferase complex
Complex Portal accession: CPX-8781

Methylates the N7 position of the added guanosine to the 5'-cap structure of mRNAs. The resulting basic cap structure is sufficient for recognition by cap-binding effector proteins however additional methylations enhance translation and mark an RNA as “self” to evade innate immunity responses.

Gene Ontology: methyltransferase complex (GO:0034708); mRNA 5'-cap (guanine-N7-)-methyltransferase activity (GO:0004482); RNA binding (GO:0003723); 7-methylguanosine mRNA capping (GO:0006370); nucleus (GO:0005634)